Pathway figure: JNK signalling pathway (adapted from http://www.sabiosciences.com/)
Paper: The Role of MAPK in Drug-Induced Kidney Injury. Hilary Cassidy, et al. J Signal Transduct. 2012;2012:463617. PMC3317229, Figure 3
Possible Homo sapiens genes, matched automatically to the figure's text: GRB2, RAC1, CDC42

Caption: The JNK signalling pathway (adapted from http://www.sabiosciences.com/). Upstream events are poorly defined, but in the case of growth factors and the cytokine TNF are known to involve G proteins such as Rac and cdc-42 and the protein TRAF2. Activated JNK1 and JNK2 isoforms phosphorylate the AP-1 subunit c-Jun, increasing its transcriptional activity. ASK1, apoptosis signal-stimulating kinase 1; MLK, mixed-lineage protein kinases; TAK1, transforming growth factor-β-activated kinase-1.
